AMP deaminase (AMD1, YML035C, UniProt P15274); also called Myoadenylate deaminase

Organism: Saccharomyces cerevisiae S288C
EC: 3.5.4.6
Location: Cytoplasmic
General function: Involved in deaminase activity
Specific function: AMP deaminase plays a critical role in energy metabolism

Pathways:
Purine metabolism (ec00230)

Reactions:
Adenosine monophosphate + water + hydron => Inosinic acid + Ammonium

Metabolites:
Ammonia; Adenosine monophosphate; Inosinic acid; Ammonium; hydron; water

Gene Ontology:
Function: AMP deaminase activity; catalytic activity; hydrolase activity; hydrolase activity, acting on carbon-nitrogen (but not peptide) bonds; hydrolase activity, acting on carbon-nitrogen (but not peptide) bonds, in cyclic amidines; deaminase activity
Process: nucleobase, nucleoside and nucleotide metabolic process; nucleoside phosphate metabolic process; nucleotide metabolic process; purine nucleotide metabolic process; purine nucleotide biosynthetic process; purine nucleoside monophosphate biosynthetic process; purine ribonucleoside monophosphate biosynthetic process; cellular metabolic process; cellular aromatic compound metabolic process; nucleobase metabolic process; purine base metabolic process; metabolic process; nitrogen compound metabolic process; cellular nitrogen compound metabolic process; nucleobase, nucleoside, nucleotide and nucleic acid metabolic process

References:
PMID 2690949, PMID 9169872, PMID 14562106, PMID 15665377, PMID 17330950, PMID 17287358, PMID 17563356, PMID 18407956